A biosynthetic gene cluster
Organism: Micromonospora echinospora (NCBI taxon 1877)
Biosynthetic class: saccharide
Locus: KY971520.1, positions 1-46458. Evidence linking the locus to the compound: Knock-out studies [doi:10.1073/pnas.1711603115]
Annotation: completeness unknown, quality questionable.

Genes, in cluster order
- ARV75698.1 (179 aa, + strand): hypothetical protein
- ARV75699.1 (359 aa, + strand): putative tryptophanyl-tRNA synthatase
- ARV75700.1 (385 aa, + strand): putative queuine tRNA-ribosyltransferase
- ARV75701.1 (297 aa, + strand): GmrB. predicted role: resistance
- ARV75702.1 (417 aa, - strand): C-6' aminotransferase. predicted role: biosynthetic, additional; domain order Aminotran_3
- ARV75703.1 (507 aa, - strand): 6'-hydroxyl dehydrogenase
- ARV75704.1 (269 aa, - strand): putative dehydrogenase. predicted role: biosynthetic, additional; domain order PKS_KR
- ARV75705.1 (391 aa, - strand): 2-deoxystreptamine glycosyltransferase. predicted role: biosynthetic, additional; domains Glycos_transf_1
- ARV75706.1 (274 aa, - strand): GmrA. predicted role: resistance
- ARV75707.1 (420 aa, + strand): 1-keto-2-deoxy-scyllo-inosamine aminotransferase. predicted role: biosynthetic; domain order Aminotran_1_2
- ARV75708.1 (397 aa, + strand): 2-deoxy-scyllo-inosose synthase. predicted role: biosynthetic; domains DOIS, DHQ_synthase
- ARV75709.1 (327 aa, + strand): 3''-hydroxyl dehydrogenase. predicted role: biosynthetic, additional
- ARV75710.1 (390 aa, + strand): paromamine glycosyltransferase. predicted role: biosynthetic, additional; domains Glycos_transf_1
- ARV75711.1 (634 aa, + strand): C-4'' methyltransferase. predicted role: other
- ARV75712.1 (390 aa, + strand): C-3'' aminotransferase. predicted role: biosynthetic; domain order Aminotran_1_2
- ARV75713.1 (123 aa, + strand): hypothetical protein
- ARV75714.1 (445 aa, - strand): C-6' aminotransferase. predicted role: biosynthetic, additional; domain order Aminotran_3
- ARV75715.1 (268 aa, - strand): C-3' phosphorylase. predicted role: other; domains APH
- ARV75716.1 (450 aa, - strand): C-6' aminotransferase. predicted role: biosynthetic, additional; domain order Aminotran_3
- ARV75717.1 (638 aa, - strand): C-6' methyltransferase. predicted role: biosynthetic, additional; domains PF04055
- ARV75718.1 (414 aa, + strand): 6'-epimerase, C-6' aminotransferase. predicted role: biosynthetic, additional; domain order Aminotran_3
- ARV75719.1 (170 aa, - strand): hypothetical protein
- ARV75720.1 (311 aa, - strand): hypothetical protein. predicted role: other
- ARV75721.1 (468 aa, - strand): hypothetical protein. predicted role: transport
- ARV75722.1 (340 aa, - strand): 2-deoxy-scyllo-inosose dehydrogenase. predicted role: biosynthetic; domains ADSI-DH, ADH_N, ADH_zinc_N
- ARV75723.1 (504 aa, + strand): putative membrane antiporter. predicted role: transport
- ARV75724.1 (245 aa, + strand): hypothetical protein. predicted role: biosynthetic, additional; domains Asn_synthase
- ARV75725.1 (212 aa, + strand): hypothetical protein
- ARV75726.1 (117 aa, + strand): hypothetical protein
- ARV75727.1 (1138 aa, - strand): putative exporter. predicted role: transport
- ARV75728.1 (645 aa, - strand): putative exporter
- ARV75729.1 (292 aa, - strand): putative methyltransferase. predicted role: biosynthetic, additional; domains TP_methylase
- ARV75730.1 (253 aa, + strand): putative deacetylase. predicted role: biosynthetic, additional; domains PIG-L
- ARV75731.1 (321 aa, + strand): N-3'' methyltransferase. predicted role: biosynthetic, additional; domains PCMT
- ARV75732.1 (174 aa, - strand): hypothetical protein
- ARV75733.1 (438 aa, - strand): putative two-component system histidine kinase. predicted role: regulatory
- ARV75734.1 (231 aa, - strand): putative two-component system response regulator. predicted role: regulatory

References: PMID 25641167, doi:10.1073/pnas.1711603115, doi:10.1093/jac/3.5.403

This cluster makes gentamicin (MIBiG BGC0001603).

Compounds
- gentamicin: C19H38N4O10, 468.5040 Da; SMILES CC1(COC(C(C1NC)O)OC2C(CC(C(C2O)OC3C(C(C(C(O3)CO)O)O)N)N)N)O; bioactivity: Cytotoxicity (tested, not observed); structure evidence: NMR [doi:10.1093/jac/3.5.403]; database ids npatlas:NPA009026